Equation: (S)-2,3-diaminopropanoate + oxalyl-CoA = N(3)-oxalyl-L-2,3-diaminopropanoate + CoA
Left side:
- (S)-2,3-diaminopropanoate [3-amino-L-alanine zwitterion]: CHEBI:57721; formula C3H8N2O2, charge 0; SMILES N[C@@H](C[NH3+])C(=O)[O-]
- oxalyl-CoA [oxalyl-CoA(5−)]: CHEBI:57388; formula C23H31N7O19P3S, charge -5; SMILES CC(C)(COP(=O)([O-])OP(=O)([O-])OC[C@H]1O[C@@H](n2cnc3c(N)ncnc32)[C@H](O)[C@@H]1OP(=O)([O-])[O-])[C@@H](O)C(=O)NCCC(=O)NCCSC(=O)C(=O)[O-]
Right side:
- N(3)-oxalyl-L-2,3-diaminopropanoate [N3-(carboxylatoformyl)-L-2,3-diaminopropionate(1−)]: CHEBI:57758; formula C5H7N2O5, charge -1; SMILES [NH3+][C@@H](CNC(=O)C(=O)[O-])C(=O)[O-]
- CoA [coenzyme A(4−)]: CHEBI:57287; formula C21H32N7O16P3S, charge -4; SMILES CC(C)(COP(=O)([O-])OP(=O)([O-])OC[C@H]1O[C@@H](n2cnc3c(N)ncnc32)[C@H](O)[C@@H]1OP(=O)([O-])[O-])[C@@H](O)C(=O)NCCC(=O)NCCS
Reaction SMILES (left to right): N[C@@H](C[NH3+])C(=O)[O-].CC(C)(COP(=O)([O-])OP(=O)([O-])OC[C@H]1O[C@@H](N2C=NC3=C2N=CN=C3N)[C@H](O)[C@@H]1OP(=O)([O-])[O-])[C@@H](O)C(=O)NCCC(=O)NCCSC(=O)C(=O)[O-]>>[NH3+][C@@H](CNC(=O)C(=O)[O-])C(=O)[O-].CC(C)(COP(=O)([O-])OP(=O)([O-])OC[C@H]1O[C@@H](N2C=NC3=C2N=CN=C3N)[C@H](O)[C@@H]1OP(=O)([O-])[O-])[C@@H](O)C(=O)NCCC(=O)NCCS
Status: approved, chemically balanced.

Enzyme classification: EC 2.3.1.58, 2,3-diaminopropionate N-oxalyltransferase
Gene Ontology function: GO:0047189 2,3-diaminopropionate N-oxalyltransferase activity
Cross-references: MetaCyc 2.3.1.58-RXN; KEGG R04211
Comment: Published in: Malathi, K., Padmanaban, G. and Sarma, P.S. Biosynthesis of beta-N-oxalyl-L-alpha,beta-diaminopropionic acid, the Lathyrus sativus neurotoxin. Phytochemistry 9 (1970) 1603–1610.
Rhea entry RHEA:13465.
